A compound

Properties
- Formula: C16H16O6
- Exact mass: 304.0947
- Mol weight: 304.2946

Pathways
- Biosynthesis of antibiotics (map01130)

The compound described above: Griseophenone C
KEGG compound C18836

Cross-references
- PubChem: 124489510
- ChEBI: 81997
